cot (ZFIN:ZDB-GENE-070117-1998)
GO-CAM causal activity model. Organism: Danio rerio.

Annotated activities:
- ZDB-GENE-070117-1998 acts causally upstream of or within developmental pigmentation [mutant phenotype: PMID 9007256]